Pathway figure: Transcriptome Analysis of Atlantic Salmon (Salmo salar) Skin in Response to Sea Lice and Infectious Salmon Anemia Virus Co-Infection Under Different Experimental Functional Diets
Paper: Transcriptome Analysis of Atlantic Salmon (Salmo salar) Skin in Response to Sea Lice and Infectious Salmon Anemia Virus Co-Infection Under Different Experimental Functional Diets. Wenlong Cai, et al. Front Immunol. 2021;12:787033. PMC8763012, F6

Caption: The ClueGO based enriched gene ontology (GO) terms and pathways identified from genes differently expressed in three group comparison. (A) single (lice) infection vs. pre-infection, (B) co-infection (lice+ISAv) vs. pre-infection, and (C) co-infection (lice+ISAv) vs. single infection. The shape size shows the GO terms and pathway significance (bigger he size higher the significance). The shape depicts batabase source i.e., GO biological process (ellipse), GO cellular component (hexagon), GO molecular function (parallelogram), and KEGG pathways (square). The statistics of representative GO terms or pathway are tabulated in .
